CMP-3-deoxy-D-manno-octulosonate biosynthesis in Janthinobacterium sp. (strain Marseille) (Minibacterium massiliensis)

Class: Nucleotide-sugar biosynthesis

Sub-pathway: CMP-3-deoxy-D-manno-octulosonate from 3-deoxy-D-manno-octulosonate and CTP
Step 1 of 1: 3-deoxy-manno-octulosonate cytidylyltransferase, gene kdsB (mma_2577), UniProt A6T170, EC 2.7.7.38
  3-deoxy-alpha-D-manno-oct-2-ulosonate + CTP = CMP-3-deoxy-beta-D-manno-octulosonate + diphosphate [RHEA:23448]
  Location: Cytoplasm
  Function: Activates KDO (a required 8-carbon sugar) for incorporation into bacterial lipopolysaccharide in Gram-negative bacteria.
  Evidence for the pathway: by sequence model
